MNXR185593: sulfadiazine export

Reaction: sulfadiazinate (MNXM1107888) [side 1] = sulfadiazinate (MNXM1107888) [side 2]
Mass and charge balanced. Transport between compartments.
Compounds:
- sulfadiazinate (MNXM1107888; chebi:33127), C10H9N4O2S, charge -1, SMILES NC1=CC=C(S(=O)(=O)[N-]C2=NC=CC=N2)C=C1

The same reaction in each source database:
- ModelSEED rxn44197 (sulfadiazine export): Sulfadiazine [inside] = Sulfadiazine [outside]
